Pathway figure: EGCG's mode of action: Environmental factors such as metals cause oxidative stress, leading to protein, lipid, and DNA damage
Paper: Neuronutrition and Alzheimer's Disease. Balenahalli N. Ramesh, et al. J Alzheimers Dis. ;19(4):1123-1139. PMC2931824, F2

Caption: EGCG's mode of action: Environmental factors such as metals cause oxidative stress, leading to protein, lipid, and DNA damage. EGCG is known to chelate transition metals like Fe and Cu, there by prevents oxidative stress. EGCG also acts as an anti-inflammatory molecule and increases the activity of SOD and Catalase. EGCG induces the PI3K/Akt-signaling pathway, and this pathway has a pivotal role in neuronal cell survival.
